Relations of Homo sapiens HNRNPA1P12 in Comparative Toxicogenomics Database, through Pathway Commons

HNRNPA1P12 is affected by chloropicrin [PMID 28476498].